EC 1.3.98.7: [mycofactocin precursor peptide]-tyrosine decarboxylase

Class: Oxidoreductases (EC 1.-.-.-) > Acting on the CH-CH group of donors (EC 1.3.-.-) > With other, known, acceptors (EC 1.3.98.-)
Reaction catalysed:
- [mycofactocin precursor peptide]-C-terminal glycyl-L-valyl-L-tyrosine + S-adenosyl-L-methionine = [mycofactocin precursor peptide]-C-terminal glycyl-N-{[2-(4-hydroxyphenyl)ethenyl]-3-methylbutanamide} + 5'-deoxyadenosine + L-methionine + CO2
Rhea reactions: [mycofactocin precursor peptide]-C-terminal glycyl-L-valyl-L-tyrosine + S-adenosyl-L-methionine = [mycofactocin precursor peptide]-C-terminal glycyl-N-{[2-(4-hydroxyphenyl)ethenyl]-3-methylbutanamide} + 5'-deoxyadenosine + L-methionine + CO2 (RHEA:65492)
Comments:
- This is a bifunctional radical AdoMet (radical SAM) enzyme that catalyzes the first two steps in the biosynthesis of the enzyme cofactor mycofactocin.
- Activity requires the presence of the MftB chaperone.
- The other activity of the enzyme is EC 4.1.99.26.
Cofactors recorded on its proteins: [4Fe-4S] cluster (4)

Swiss-Prot proteins (4 in 4 organisms):
- Mycobacterium tuberculosis (strain ATCC 25618 / H37Rv): mftC (P9WJ79)
- Mycobacterium tuberculosis (strain CDC 1551 / Oshkosh): mftC (P9WJ78)
- Mycobacterium ulcerans (strain Agy99): mftC (A0PM49)
- Mycolicibacterium smegmatis (strain ATCC 700084 / mc(2)155) (Mycobacterium smegmatis): mftC (A0QSB8)
